Relations of Homo sapiens PYDC2 in Comparative Toxicogenomics Database, through Pathway Commons

PYDC2 is affected by benzo[a]pyrene [PMID 27901495].